Globoside NeuAc(a2-8)-MSGG (d18:0)

SwissLipids class SLM:000758199.
Synonyms: alpha-NeuAc-(2->8)-alpha-NeuAc-(2->3)-beta-D-Gal-(1->3)-beta-D-GalNAc-(1->3)-alpha-D-Gal-(1->4)-beta-D-Gal-(1->4)-beta-D-Glc-(1<->1')-N-acylsphinganine
Parent class: Globoside NeuAc(a2-8)-MSGG 
Formula: C73H123N4O44R
SMILES: [C@H]([C@@H](CCCCCCCCCCCCCCC)O)(NC(=O)*)CO[C@@H]1O[C@@H]([C@@H](O[C@@H]2O[C@@H]([C@H](O[C@@H]3[C@@H]([C@@H](O[C@H]4[C@@H]([C@H]([C@H]([C@H](O4)CO)O)O[C@H]5[C@@H]([C@@H](O[C@]6(O[C@@]([C@@H]([C@H](C6)O)NC(C)=O)([H])[C@@H]([C@@H](CO[C@]7(O[C@@]([C@@H]([C@H](C7)O)NC(C)=O)([H])[C@@H]([C@@H](CO)O)O)C([O-])=O)O)O)C([O-])=O)[C@H]([C@@H](CO)O5)O)O)NC(C)=O)[C@H]([C@@H](CO)O3)O)O)[C@@H]([C@H]2O)O)CO)[C@@H]([C@H]1O)O)CO
ChEBI: CHEBI:140798
Lipid structures in the class: 85